Regulon: TauR regulon
Organism: Paracoccus denitrificans PD1222
Source: RegPrecise 3
Regulator type: Transcription factor
Size: 10 genes in 2 operons
Method: comparative genomics reconstruction; positions are relative to the first gene's start codon
Biological process: Taurine utilization
Effector: Taurine
Regulator family: GntR/MocR
Regulator locus tag: Pden_4274, Pden_1648
Regulog: TauR - Rhodobacterales

Regulated operons:
Operon tpa2-tauR
  Site: CTGGCTCCAT-(13)-CTGGCTCTAT at -93 (score 8.5)
  tpa2 (Pden_4273): Taurine--pyruvate aminotransferase (EC 2.6.1.77)
  tauR (Pden_4274): Taurine utilization regulator, GntR family
Operon tauK-tauM-tauL-tauX-tauY-xsc-tauZ-pta
  Site: CTGGACCTAT-(12)-CTGGACATAT at -114 (score 8.6)
  tauK (Pden_1647): TRAP-type taurine transporter, periplasmatic component
  tauM (Pden_1646): TRAP-type taurine transporter, small permease component
  tauL (Pden_1645): TRAP-type taurine transporter, large permease component
  tauX (Pden_1644): Putative small subunit of taurine dehydrogenase
  tauY (Pden_1643): Taurine dehydrogenase, large subunit
  xsc (Pden_1642): Sulfoacetaldehyde acetyltransferase (EC 2.3.3.15)
  tauZ (Pden_1641): Probable sulfate exporter tauZ
  pta (Pden_1640): Phosphate acetyltransferase (EC 2.3.1.8)
